Cd86: innate immunity interactions
Curated in InnateDB. Organism: Mus musculus.

Cd86 interacts with Sfpi1 (physical association; Cd86 dna). chromatin immunoprecipitation assay, dendritic cell, bone marrow, PMID 21119111
Irf4 interacts with Cd86 (physical association; Cd86 dna). chromatin immunoprecipitation assay, dendritic cell, bone marrow, PMID 21119111; chromatin immunoprecipitation assay, dendritic cell, bone marrow-derived dendritic cell, PMID 24362890
Rela interacts with Cd86 (physical association; Cd86 dna). chromatin immunoprecipitation assay, dendritic cell, bone marrow, PMID 21119111